Pathway figure: Role of Excitatory Cerebellar Nucleocortical Circuit in controlling associative motor learning
Paper: The Optogenetic Revolution in Cerebellar Investigations. Francesca Prestori, et al. Int J Mol Sci. 2020 Apr;21(7):2494. PMC7212757, F1
Candidate Homo sapiens genes, from OCR of the figure and alias matching: CS, AIR, PC, DCN, SAMD9L

Caption: Role of Excitatory Cerebellar Nucleocortical Circuit in controlling associative motor learning. (A) Left, schematic viral injection of AAV2-hSyn-ChR2-eYFP targeting the interposed nucleus. Right, in the eyeblink conditioning (EBC) paradigm, a conditioned stimulus (CS, tone) is presented before the onset of an unconditioned stimulus (US, air puff). The inter-stimulus interval (ISI) is the time interval between CS and US onset. The two stimuli normally co-terminate. During the training, mice learn to generate a delayed conditioned response (CR) to the CS before the onset of the expected US. (B) Mossy fiber (MF) afferents can influence deep cerebellar nuclei (DCN) output via projections onto granule cells (GrCs). GrCs can directly affect Purkinje cell (PC) activity via parallel fiber connections or indirectly via feedforward GrC-MLI-PC processing. The EBC paradigm increases the inhibitory/excitatory (I/E) ratio in PCs, indicating a preferential enhancement of the feedforward inhibitory GrC-MLI-PC pathway.
